# acyl-3-O-[alpha-D-galactosyl-(1->6)-beta-D-galactosyl]-sn-glycerol

SwissLipids class SLM:000501078.
Parent class: glycosylmonoacylglycerol  
Formula: C16H27O14R
SMILES: [C@H]1(O)[C@@H](OC[C@H]2O[C@H]([C@@H]([C@H]([C@H]2O)O)O)OC[C@@H](CO*)O*)O[C@H](CO)[C@@H]([C@@H]1O)O
ChEBI: CHEBI:90310
Lipid structures in the class: 4
PMIDs: 19527719, 26494624